UPF0226 protein YhhS (yhhS, b3473, UniProt P37621)

Organism: Escherichia coli K-12 MG1655
General function: transmembrane transport

Gene Ontology
Function: integral component of membrane; plasma membrane; transmembrane transport